A pathway curated in 6 organisms.

Members:
- Short/branched chain specific acyl-CoA dehydrogenase, mitochondrial (EC 1.3.8.1, 1.3.8.5), 5 proteins: a short-chain 2,3-saturated fatty acyl-CoA + oxidized [electron-transfer flavoprotein] + H(+) = a short-chain (2E)-enoyl-CoA + reduced [electron-transfer flavoprotein]; 2-methylbutanoyl-CoA + oxidized [electron-transfer flavoprotein] + H(+) = (2E)-2-methylbut-2-enoyl-CoA + reduced [electron-transfer flavoprotein]; (2S)-2-methylbutanoyl-CoA + oxidized [electron-transfer flavoprotein] + H(+) = (2E)-2-methylbut-2-enoyl-CoA + reduced [electron-transfer flavoprotein]; (2R)-2-methylbutanoyl-CoA + oxidized [electron-transfer flavoprotein] + H(+) = ethylacryloyl-CoA + reduced [electron-transfer flavoprotein]; 2-methylpropanoyl-CoA + oxidized [electron-transfer flavoprotein] + H(+) = 2-methylpropenoyl-CoA + reduced [electron-transfer flavoprotein]; valproyl-CoA + oxidized [electron-transfer flavoprotein] + H(+) = (2E)-2-propylpent-2-enoyl-CoA + reduced [electron-transfer flavoprotein]; butanoyl-CoA + oxidized [electron-transfer flavoprotein] + H(+) = (2E)-butenoyl-CoA + reduced [electron-transfer flavoprotein]; hexanoyl-CoA + oxidized [electron-transfer flavoprotein] + H(+) = (2E)-hexenoyl-CoA + reduced [electron-transfer flavoprotein]
- 3-hydroxyacyl-CoA dehydrogenase type-2 (EC 1.1.1.35, 1.1.1.62, 1.1.1.239, 1.1.1.178, 1.1.1.53, 1.1.1.159), 4 proteins: a (3S)-3-hydroxyacyl-CoA + NAD(+) = a 3-oxoacyl-CoA + NADH + H(+); (2S,3S)-3-hydroxy-2-methylbutanoyl-CoA + NAD(+) = 2-methyl-3-oxobutanoyl-CoA + NADH + H(+); testosterone + NAD(+) = androst-4-ene-3,17-dione + NADH + H(+); 5alpha-androstane-3alpha,17beta-diol + NAD(+) = 17beta-hydroxy-5alpha-androstan-3-one + NADH + H(+); 17beta-estradiol + NAD(+) = estrone + NADH + H(+); cholate + NAD(+) = 3alpha,12alpha-dihydroxy-7-oxo-5beta-cholanate + NADH + H(+); (3S)-3-hydroxybutanoyl-CoA + NAD(+) = acetoacetyl-CoA + NADH + H(+); (3S)-hydroxyoctanoyl-CoA + NAD(+) = 3-oxooctanoyl-CoA + NADH + H(+); (3S)-hydroxyhexadecanoyl-CoA + NAD(+) = 3-oxohexadecanoyl-CoA + NADH + H(+); 17beta-hydroxy-5alpha-androstan-3-one + NAD(+) = 5alpha-androstan-3,17-dione + NADH + H(+); 5alpha-pregnan-20beta-ol-3-one + NAD(+) = 5alpha-pregnane-3,20-dione + NADH + H(+); 3alpha-hydroxy-5alpha-pregnan-20-one + NAD(+) = 5alpha-pregnane-3,20-dione + NADH + H(+); cortisone + NAD(+) = 17alpha-hydroxypregn-4-en-3,11,20-trione-21-al + NADH + H(+); 11-dehydrocorticosterone + NAD(+) = pregn-4-ene-3,11,20,21-tetraone + NADH + H(+); cortisol + NAD(+) = 11beta,17alpha-dihydroxypregn-4-ene-3,20,21-trione + NADH + H(+); chenodeoxycholate + NAD(+) = 7-oxolithocholate + NADH + H(+); ursodeoxycholate + NAD(+) = 7-oxolithocholate + NADH + H(+); 3beta,7beta-dihydroxy-5beta-cholan-24-oate + NAD(+) = 3beta-hydroxy-7-oxo-5beta-cholan-24-oate + NADH + H(+)
- Probable short/branched chain specific acyl-CoA dehydrogenase (EC 1.3.8.5), 1 protein: 2-methylbutanoyl-CoA + oxidized [electron-transfer flavoprotein] + H(+) = (2E)-2-methylbut-2-enoyl-CoA + reduced [electron-transfer flavoprotein]

Pathway: L-isoleucine degradation (amino-acid degradation).
